RNU2-63P (Homo sapiens): relations recorded in Comparative Toxicogenomics Database

RNU2-63P is affected by lead(0) [PMID 37386098].